cyclazosin
Rattus norvegicus, Comparative Toxicogenomics Database, MeSH C080462

Interactions in context:
- cyclazosin binds to and results in decreased activity of ADRA1B protein (PMID 15951348)
